CcpA regulon
Bacillus subtilis subsp. subtilis str. 168, RegPrecise 3

Biological process: Carbon catabolism
Effector: HPr, phosphocarrier protein
Regulator family: LacI
Regulator locus tag: BSU29740
Regulog: CcpA - Bacillales
Regulator type: Transcription factor
Size: 212 genes in 85 operons
Method: comparative genomics reconstruction; positions are relative to the first gene's start codon

Regulated operons:
Operon citS-citT
  Site: TTGATAACGCTTTCGA at 1297 (score 4.5)
  citS (BSU07580): Two-component sensor kinase
  citT (BSU07590): Transcriptional regulatory protein
Operon yqgY
  Site: ATGAAAATGTTTACAT at -72 (score 4.8)
  yqgY (BSU24780): Uncharacterized short membrane protein
Operon yqgW
  Site: ATGAAAACGCTATCGA at -88 (score 4.8)
  yqgW (BSU24800): Alkaliphily related protein
Operon acoR
  Site: TTGAAAGCGCTTTATT at -67 (score 5)
  acoR (BSU08100): Transcriptional activator of acetoin dehydrogenase operon AcoR
Operon lrgA-lrgB
  Site: TTGTAAGCGCTTTATA at -68 (score 4.9)
  lrgA (BSU28910): Antiholin-like protein LrgA
  lrgB (BSU28900): LrgA-associated membrane protein LrgB
Operon mtlA-mtlF-mtlD
  Site: CTGTAAGCGTTTTAAC at -95 (score 4)
  mtlA (BSU03981): PTS family mannitol-permease II, BC component
  mtlF (BSU03982): PTS mannitol-specific enzyme IIA component
  mtlD (BSU03990): Mannitol-1-phosphate 5-dehydrogenase (EC 1.1.1.17)
Operon mtlR
  Site: TTGAAAGCGTTTTATA at -99 (score 5)
  mtlR (BSU04160): Mannitol operon activator, BglG family
Operon nupC-pdp
  Site: TTGTAAGCGAATACAA at -33 (score 4.6)
  nupC (BSU39410): Nucleoside permease NupC
  pdp (BSU39400): Pyrimidine-nucleoside phosphorylase (EC 2.4.2.2)
Operon cstA
  Site: ATGAATGCGGTTACAA at 0 (score 4.6)
  cstA (BSU28710): Carbon starvation-induced membrane protein
Operon xylA-xylB
  Site: TTGGAAGCGCAAACAA at 34 (score 4.7)
  xylA (BSU17600): Xylose isomerase (EC 5.3.1.5)
  xylB (BSU17610): Xylulose kinase (EC 2.7.1.17)
Operon araR
  Site: AGTAAAGCGTTTTCAT at -115 (score 4.4)
  araR (BSU33970): Transcriptional repressor of arabinoside utilization operon, GntR family
Operon gmuB-gmuA-gmuC-gmuD-gmuR-gmuE-gmuF-gmuG
  Site: ATGTAAGCGTTTTAAT at -33 (score 5)
  gmuB (BSU05810): PTS system, cellobiose-specific IIB component (EC 2.7.1.69)
  gmuA (BSU05820): PTS system, cellobiose-specific IIA component (EC 2.7.1.69)
  gmuC (BSU05830): PTS system, cellobiose-specific IIC component (EC 2.7.1.69)
  gmuD (BSU05840): Beta-glucosidase (EC 3.2.1.21)
  gmuR (BSU05850): Transcriptional regulator of glucomannan utilization, GntR family
  gmuE (BSU05860): Fructokinase (EC 2.7.1.4)
  gmuF (BSU05870): Mannose-6-phosphate isomerase (EC 5.3.1.8)
  gmuG (BSU05880): Mannan endo-1,4-beta-mannosidase precursor (EC 3.2.1.78)
Operon iolC-iolD-iolE-iolF-iolG-iolH-iolI-iolJ
  Site: ATGAAAACGTTGTCAT at -172 (score 5.1)
  iolC (BSU39740): 5-keto-2-deoxygluconokinase (EC 2.7.1.92)
  iolD (BSU39730): Epi-inositol hydrolase (EC 3.7.1.-)
  iolE (BSU39720): Inosose dehydratase (EC 4.2.1.44)
  iolF (BSU39710): Minor myo-inositol transporter
  iolG (BSU39700): Myo-inositol 2-dehydrogenase 1 (EC 1.1.1.18)
  iolH (BSU39690): Xylose isomerase (EC 5.3.1.5)
  iolI (BSU39680): Inosose isomerase (EC 5.3.99.-)
  iolJ (BSU39670): Fructose-bisphosphate aldolase class II (EC 4.1.2.13)
Operon cycB-ganP-ganQ-ganA
  Site: TTTAAAGCGCTTTCAT at -39 (score 5)
  cycB (BSU34160): Maltose/maltodextrin ABC transporter, substrate binding periplasmic protein
  ganP (BSU34150): Maltose/maltodextrin ABC transporter, permease protein
  ganQ (BSU34140): ABC-type maltose/maltodextrin transport system, permease component
  ganA (BSU34130): Beta-galactosidase (EC 3.2.1.23)
Operon acuA-acuB-acuC
  Site: TTGAAAACGCTTTATA at -75 (score 4.9)
  acuA (BSU29690): Acetyltransferase AcuA, acetyl-CoA synthetase inhibitor
  acuB (BSU29700): Component of the acetoin degradation regulation pathway
  acuC (BSU29710): Acetoin dehydrogenase
Operon cimH
  Site: TTGCAAACGGATACAA at 27 (score 4.2)
  cimH (BSU38770): L-Malate Citrate symporter (TC 2.A.24.2.4)
Operon ywfI
  Site: ATTATAGCGCTTTCAT at -200 (score 4.5)
  ywfI (BSU37670): Predicted heme peroxidase involved in anaerobic stress response
Operon levD-levE-levF-levG-sacC
  Site: ATGAAAACGCTTAACA at -80 (score 4.6)
  levD (BSU27070): PTS-system fructose-specific enzyme IIA component (EC 2.7.1.69)
  levE (BSU27060): PTS-system fructose-specific enzyme IIB component (EC 2.7.1.69)
  levF (BSU27050): PTS-system fructose-specific enzyme IIC component (EC 2.7.1.69)
  levG (BSU27040): PTS system, mannose/fructose-specific IID component (EC 2.7.1.69)
  sacC (BSU27030): Levanase (EC 3.2.1.65)
Operon ylbP
  Site: AATAAAGCGTTTACAA at -48 (score 4.4)
  ylbP (BSU15100): Uncharacterized N-acetyltransferase (EC 2.3.1.-)
Operon ykoM
  Site: ATGTAAGGGTTTTCAT at -51 (score 4.7)
  ykoM (BSU13340): Putative transcriptional regulator, MarR family
Operon sucC-sucD
  Site: ATGAAAGCGCAGTCTA at -51 (score 4.8)
  sucC (BSU16090): Succinyl-CoA ligase [ADP-forming] beta chain (EC 6.2.1.5)
  sucD (BSU16100): Succinyl-CoA ligase [ADP-forming] alpha chain (EC 6.2.1.5)
Operon yqgQ-glcK
  Site: TTGTCAGCGTTTTCTT at -79 (score 4.7)
  yqgQ (BSU24860): Hypothetical Cytosolic Protein
  glcK (BSU24850): Glucokinase (EC 2.7.1.2)
Operon rhiL-rhiF-rhiG-rhiN1-rhgR-yesT-yesU-yesV-yesW-yesX-yesY-yesZ
  Sites: ATGTAAGCACTTACAT at -32 (score 4.8); AAGTAAGCGCTTACAG at -20 (score 4.6)
  rhiL (BSU06970): Putatuve rhamnogalacturonides ABC transporter, substrate-binding protein
  rhiF (BSU06980): Putatuve rhamnogalacturonides ABC transporter, permease component 1
  rhiG (BSU06990): Putatuve rhamnogalacturonides ABC transporter, permease component 2
  rhiN1 (BSU07000): Rhamnogalacturonyl hydrolase (EC 3.2.1.172)
  rhgR (BSU07010): Transcriptional regulator of rhamnogalacturonan utilization, AraC family
  yesT (BSU07020): Rhamnogalacturonan acetylesterase
  yesU (BSU07030): Hypothetical protein
  yesV (BSU07040): Putative integral inner membrane component
  yesW (BSU07050): Predicted rhamnogalacturonan lyase in rhamnose utilization cluster
  yesX (BSU07060): Predicted rhamnogalacturonan lyase in rhamnose utilization cluster
  yesY (BSU07070): Possible rhamnogalacturan acetylesterase
  yesZ (BSU07080): Beta-galactosidase (EC 3.2.1.23)
Operon yqgX
  Site: TCGATAGCGTTTTCAT at -84 (score 4.3)
  yqgX (BSU24790): Similar to Hydroxyacylglutathione hydrolase, but in an organism lacking glutathione biosynthesis
Operon ganB
  Site: ATGAAAACGCTTGCTA at -36 (score 5)
  ganB (BSU34120): Arabinogalactan endo-1,4-beta-galactosidase precursor (EC 3.2.1.89)
Operon glsA1-glnT
  Site: ATGAAAGCGTTTAACG at -81 (score 4.4)
  glsA1 (BSU02430): Glutaminase (EC 3.5.1.2)
  glnT (BSU02420): Glutamine permease
Operon abnA
  Site: TTGTAAGCGCTTTCTA at -38 (score 5.2)
  abnA (BSU28810): Arabinan endo-1,5-alpha-L-arabinosidase (EC 3.2.1.99)
Operon uxaC-exuM-yjmC-yjmD-uxuA-yjmF-exuT-exuR-uxaB-uxaA
  Sites: ATGACAGCGTTAACAT at -123 (score 4.8); ATGTTAACGTTAACAT at -45 (score 4.5)
  uxaC (BSU12300): Uronate isomerase (EC 5.3.1.12)
  exuM (BSU12310): Melibiose carrier protein, Na+/melibiose symporter
  yjmC (BSU12320): (R)-2-hydroxyacid dehydrogenase, similar to L-sulfolactate dehydrogenase (EC 1.1.1.272)
  yjmD (BSU12330): Oxidoreductase, zinc-binding dehydrogenase family (EC 1.1.1.-)
  uxuA (BSU12340): Mannonate dehydratase (EC 4.2.1.8)
  yjmF (BSU12350): D-mannonate oxidoreductase (EC 1.1.1.57)
  exuT (BSU12360): Hexuronate transporter
  exuR (BSU12370): Transcriptional repressor of hexuronate utilization operon, LacI family
  uxaB (BSU12380): Altronate oxidoreductase (EC 1.1.1.58)
  uxaA (BSU12390): Altronate hydrolase (EC 4.2.1.7)
Operon citH
  Site: ATGGAAGCGCTTACCA at -46 (score 4.8)
  citH (BSU39060): Ca2+/citrate complex secondary transporter
Operon ywcJ
  Site: ATGATAGCGTTTTCGT at -142 (score 4.5)
  ywcJ (BSU38060): Formate/nitrite family of transporters
Operon cspD
  Site: ATAAAAGCGGTTACAT at -184 (score 4.8)
  cspD (BSU21930): Cold-shock protein, molecular chaperone, RNA-helicase co-factor
Operon cccA
  Site: TTGTAAGCGTATACAA at -188 (score 5)
  cccA (BSU25190): Membrane-attached cytochrome c550
Operon yngI-yngH-yngHB-yngG-yngF-yngE
  Site: ATGTAAACGCTTTCCT at -41 (score 4.8)
  yngI (BSU18250): Long-chain fatty-acid-CoA ligase (EC 6.2.1.3)
  yngH (BSU18240): Biotin carboxylase of methylcrotonyl-CoA carboxylase (EC 6.3.4.14)
  yngHB (BSU18239): Biotin carboxyl carrier protein of methylcrotonyl-CoA carboxylase ( EC:6.4.1.2 )
  yngG (BSU18230): Hydroxymethylglutaryl-CoA lyase (EC 4.1.3.4)
  yngF (BSU18220): Methylglutaconyl-CoA hydratase (EC 4.2.1.18)
  yngE (BSU18210): Methylcrotonyl-CoA carboxylase carboxyl transferase subunit (EC 6.4.1.4)
Operon yhaR
  Site: AAGTAAGCGCATACAT at -29 (score 4.6)
  yhaR (BSU09880): Enoyl-CoA hydratase (EC 4.2.1.17)
Operon sigL
  Site: TGGAAAACGCTTTCAG at 564 (score 4.6)
  sigL (BSU34200): DNA-directed RNA polymerase sigma subunit SigL
Operon manR
  Site: ATGTAAACGGTTTCTT at -79 (score 4.8)
  manR (BSU12000): Transcriptional regulator of mannose utilization, BglG family
Operon mrp
  Site: TTGTAAACGAATACAC at -32 (score 4.1)
  mrp (BSU01540): Scaffold protein for [4Fe-4S] cluster assembly ApbC, MRP-like
Operon ylbB-ylbC
  Site: ATGAAAGCGTTAAACT at -97 (score 4.5)
  ylbB (BSU14950): CBS domain protein
  ylbC (BSU14960): Uncharacterized secreted protein with SCP domain
Operon ilvB-ilvH-ilvC-leuA-leuB-leuC-leuD
  Site: ATGAAAGCGTATACAA at -578 (score 5.2)
  ilvB (BSU28310): Acetolactate synthase large subunit (EC 2.2.1.6)
  ilvH (BSU28300): Acetolactate synthase small subunit (EC 2.2.1.6)
  ilvC (BSU28290): Ketol-acid reductoisomerase (EC 1.1.1.86)
  leuA (BSU28280): 2-isopropylmalate synthase (EC 2.3.3.13)
  leuB (BSU28270): 3-isopropylmalate dehydrogenase (EC 1.1.1.85)
  leuC (BSU28260): 3-isopropylmalate dehydratase large subunit (EC 4.2.1.33)
  leuD (BSU28250): 3-isopropylmalate dehydratase small subunit (EC 4.2.1.33)
Operon gatC-gatA-gatB
  Site: AATAAAACGCTTTCAA at -205 (score 4.4)
  gatC (BSU06670): Aspartyl (EC 6.3.5.6)/Glutamyl (EC 6.3.5.7) -tRNA amidotransferase subunit C
  gatA (BSU06680): Aspartyl (EC 6.3.5.6)/Glutamyl (EC 6.3.5.7) -tRNA amidotransferase subunit A
  gatB (BSU06690): Aspartyl (EC 6.3.5.6)/Glutamyl (EC 6.3.5.7) -tRNA amidotransferase subunit B
Operon acoA-acoB-acoC-acoL
  Site: ATGTAAGCGTTTGCTT at 433 (score 4.9)
  acoA (BSU08060): Acetoin dehydrogenase E1 component alpha-subunit (EC 1.2.4.-)
  acoB (BSU08070): Acetoin dehydrogenase E1 component beta-subunit (EC 1.2.4.-)
  acoC (BSU08080): Dihydrolipoamide acetyltransferase component (E2) of acetoin dehydrogenase complex (EC 2.3.1.-)
  acoL (BSU08090): Dihydrolipoamide dehydrogenase of acetoin dehydrogenase (EC 1.8.1.4)
Operon lutR
  Site: ATGTAAGCGGTTTCTA at -254 (score 5)
  lutR (BSU34180): Lactate-responsive regulator, GntR family
Operon acsA
  Sites: TATAAAGCGTTTTCAA at -101 (score 4.5); TTGAAAGCGTTACCAG at 6 (score 4.8)
  acsA (BSU29680): Acetyl-coenzyme A synthetase (EC 6.2.1.1)
Operon amyE
  Site: ATGTAAGCGTTAACAA at -125 (score 5.1)
  amyE (BSU03040): Alpha-amylase precursor
Operon araE
  Site: ATGAAAACGCTTTACT at -38 (score 4.7)
  araE (BSU33960): Arabinose-proton symporter
Operon yxjC-scoA-scoB-yxjF
  Site: TTGTAAACGCTTTCTA at -41 (score 5.1)
  yxjC (BSU39000): D-beta-hydroxybutyrate permease
  scoA (BSU38990): Butyrate-acetoacetate CoA-transferase subunit A (EC 2.8.3.9)
  scoB (BSU38980): 3-oxoacid CoA-transferase( EC:2.8.3.5 )
  yxjF (BSU38970): D-beta-hydroxybutyrate dehydrogenase (EC 1.1.1.30)
Operon ackA
  Site: TTGTAAGCGTTATCAA at -156 (score 5.2)
  ackA (BSU29470): Acetate kinase (EC 2.7.2.1)
Operon bglS
  Site: TAGAAAACGCTTTCAA at -34 (score 5)
  bglS (BSU39070): Endo-beta-1,3-1,4 glucanase (Licheninase) (EC 3.2.1.73)
Operon lcfA
  Site: ATGAAAACGTTATCAA at 411 (score 5.3)
  lcfA (BSU28560): Long-chain-fatty-acid--CoA ligase (EC 6.2.1.3)
Operon sdhC-sdhA-sdhB-ysmA
  Site: ATGTACGCGTTTTCTT at -139 (score 4.4)
  sdhC (BSU28450): Succinate dehydrogenase cytochrome b558 subunit
  sdhA (BSU28440): Succinate dehydrogenase flavoprotein subunit (EC 1.3.99.1)
  sdhB (BSU28430): Succinate dehydrogenase iron-sulfur protein (EC 1.3.99.1)
  ysmA (BSU28420): 4-hydroxybenzoyl-CoA thioesterase, putative
Operon fruR-fruK-fruA
  Site: ATGAATACGTTTTCAT at -29 (score 4.7)
  fruR (BSU14380): Transcriptional regulator of fructose utilization, DeoR family
  fruK (BSU14390): Tagatose-6-phosphate kinase (EC 2.7.1.144) / 1-phosphofructokinase (EC 2.7.1.56)
  fruA (BSU14400): PTS system fructose-specific enzyme II, ABC subunits (EC 2.7.1.69)
Operon msmX
  Site: AAGAAAGCGTTTACAA at -35 (score 5)
  msmX (BSU38810): Maltose/maltodextrin transport ATP-binding protein (EC 3.6.3.19)
Operon rbsR-rbsK-rbsD-rbsA-rbsC-rbsB
  Site: ATGTAAACGGTTACAT at -34 (score 5)
  rbsR (BSU35910): Ribose operon repressor, LacI family
  rbsK (BSU35920): Ribokinase (EC 2.7.1.15)
  rbsD (BSU35930): Ribose ABC transport system, high affinity permease RbsD (TC 3.A.1.2.1)
  rbsA (BSU35940): Ribose ABC transport system, ATP-binding protein RbsA (TC 3.A.1.2.1)
  rbsC (BSU35950): Ribose ABC transport system, permease protein RbsC (TC 3.A.1.2.1)
  rbsB (BSU35960): Ribose ABC transport system, periplasmic ribose-binding protein RbsB (TC 3.A.1.2.1)
Operon glpF-glpK
  Site: TTGACACCGCTTTCAT at -182 (score 4.7)
  glpF (BSU09280): Glycerol uptake facilitator protein
  glpK (BSU09290): Glycerol kinase (EC 2.7.1.30)
Operon licB-licC-licA-licH
  Site: ATGAAAGCGATTTCAT at -77 (score 5.1)
  licB (BSU38590): PTS system, lichenan-specific IIB component (EC 2.7.1.69); PTS system, cellobiose-specific IIB component (EC 2.7.1.69)
  licC (BSU38580): PTS system, lichenan-specific IIC component (EC 2.7.1.69)
  licA (BSU38570): PTS system, lichenan-specific IIA component (EC 2.7.1.69)
  licH (BSU38560): 6-phospho-beta-glucosidase (EC 3.2.1.86)
Operon glvA-glvR-glvC
  Site: TTGTAAACGTTATCAA at -28 (score 5.1)
  glvA (BSU08180): Maltose-6'-phosphate glucosidase (EC 3.2.1.122)
  glvR (BSU08190): Transcriptional activator of maltose utilization, RpiR family
  glvC (BSU08200): PTS system, maltose and glucose-specific IIC component (EC 2.7.1.69) / PTS system, maltose and glucose-specific IIB component (EC 2.7.1.69)
Operon phoP-phoR
  Site: ATGAAAGCGCTATCAT at -161 (score 5.4)
  phoP (BSU29110): Alkaline phosphatase synthesis transcriptional regulatory protein PhoP
  phoR (BSU29100): Phosphate regulon sensor protein PhoR (SphS) (EC 2.7.13.3)
Operon treP-treA-treR
  Site: GTGAAAACGCTTGCAG at 318 (score 4.6)
  treP (BSU07800): PTS system, trehalose-specific enzyme II, BC component (EC 2.7.1.69)
  treA (BSU07810): Trehalose-6-phosphate hydrolase (EC 3.2.1.93)
  treR (BSU07820): Transcriptional repressor of trehalose operon, GntR family
Operon iolA-iolB
  Site: TTGAAAGCGTTTAATT at -106 (score 4.9)
  iolA (BSU39760): Methylmalonate-semialdehyde dehydrogenase [inositol] (EC 1.2.1.27)
  iolB (BSU39750): 5-deoxy-glucuronate isomerase (EC 5.3.1.-)
Operon citM
  Site: ATGTAAGCGGATTCAT at -32 (score 4.9)
  citM (BSU07610): Mg(2+) Citrate transporter (TC 2.A.11.1.1)
Operon abnB
  Site: ATGTAAGCGTTTAAAA at -46 (score 5)
  abnB (BSU39330): Alpha-N-arabinofuranosidase 2 (EC 3.2.1.55)
Operon glcD-glcF
  Site: TTGAAAGCGTTTTTTG at -33 (score 4.6)
  glcD (BSU28680): Glycolate dehydrogenase (EC 1.1.99.14), subunit GlcD
  glcF (BSU28690): Predicted glycolate dehydrogenase, 2-subunit type (EC 1.1.99.14), iron-sulfur subunit GlcF
Operon xynP-xynB
  Site: TTGAAAGCGCTTTTAT at -99 (score 5.1)
  xynP (BSU17570): Putative H+-xyloside symporter
  xynB (BSU17580): Beta-xylosidase (EC 3.2.1.37)
Operon xsa
  Site: TTAAAAGCGCTTACAT at -100 (score 5)
  xsa (BSU28510): Alpha-N-arabinofuranosidase 2 (EC 3.2.1.55)
Operon ccpC
  Site: AAGAAAGCGCATACAT at -108 (score 4.7)
  ccpC (BSU14140): Transcriptional regulators, LysR family
Operon ndk
  Site: GTGAAAGCCTATACAT at -38 (score 4.1)
  ndk (BSU22730): Nucleoside diphosphate kinase (EC 2.7.4.6)
Operon gntR-gntK-gntP-gntZ
  Site: ATGAAAGTGTTTGCAT at -81 (score 4.7)
  gntR (BSU40050): Gluconate operon transcriptional repressor
  gntK (BSU40060): Gluconokinase (EC 2.7.1.12)
  gntP (BSU40070): H+:gluconate symporter
  gntZ (BSU40080): 6-phosphogluconate dehydrogenase, decarboxylating (EC 1.1.1.44)
Operon mmgA-mmgB-mmgC-mmgD-mmgE-prpB
  Site: TTGTAAGCGCTGTCTA at -37 (score 4.9)
  mmgA (BSU24170): 3-ketoacyl-CoA thiolase [isoleucine degradation] (EC 2.3.1.16)
  mmgB (BSU24160): 3-hydroxybutyryl-CoA dehydrogenase (EC 1.1.1.157)
  mmgC (BSU24150): Acyl-CoA dehydrogenase, short-chain specific (EC 1.3.99.2)
  mmgD (BSU24140): Citrate synthase (si) (EC 2.3.3.1)
  mmgE (BSU24130): 2-methylcitrate dehydratase (EC 4.2.1.79)
  prpB (BSU24120): Methylisocitrate lyase (EC 4.1.3.30)
Operon kduI-kduD
  Site: TTGAAACCGTTACCAA at -65 (score 4.7)
  kduI (BSU22130): 4-deoxy-L-threo-5-hexosulose-uronate ketol-isomerase (EC 5.3.1.17)
  kduD (BSU22140): 2-deoxy-D-gluconate 3-dehydrogenase (EC 1.1.1.125)
Operon dctA
  Site: ATGAAAACGCTATCAT at -64 (score 5.3)
  dctA (BSU04470): C4-dicarboxylate transport protein
Operon pta
  Sites: ATGAAAGCGCTATAAT at -100 (score 5); AAGAAAGCGTTTTTGT at -38 (score 4)
  pta (BSU37660): Phosphate acetyltransferase (EC 2.3.1.8)
Operon bglP-bglH
  Site: ATGAAAGCGTTGACAT at -253 (score 5.1)
  bglP (BSU39270): PTS system, aryl-phospho-beta-glucoside-specific component IIABC (EC 2.7.1.69)
  bglH (BSU39260): Aryl-phospho-beta-D-glucosidase (EC 3.2.1.86)
Operon sacP-sacA
  Site: ATGAAAGCGTATTCTT at -151 (score 5)
  sacP (BSU38050): PTS sucrose-specific enzyme IIBC component
  sacA (BSU38040): Sucrose-6-phosphate hydrolase (EC 3.2.1.26)
Operon kdgR-kdgK-kdgA-kdgT
  Site: TTGAAATCGGTTTCAA at -41 (score 4.7)
  kdgR (BSU22120): Transcriptional regulator of pectin utilization, LacI family
  kdgK (BSU22110): 2-dehydro-3-deoxygluconate kinase (EC 2.7.1.45)
  kdgA (BSU22100): 4-Hydroxy-2-oxoglutarate aldolase (EC 4.1.3.16) / 2-dehydro-3-deoxyphosphogluconate aldolase (EC 4.1.2.14)
  kdgT (BSU22090): 2-keto-3-deoxygluconate permease (KDG permease)
Operon ytcP-ytcQ
  Site: ATGATAACGCTTACAA at -43 (score 4.9)
  ytcP (BSU30170): ABC superfamily ATP binding cassette transporter, membrane protein
  ytcQ (BSU30160): Sugar ABC transporter substrate-binding protein
Operon apbA-yllA
  Site: TTGTAAACGCTTTATT at -127 (score 4.7)
  apbA (BSU15110): 2-dehydropantoate 2-reductase (EC 1.1.1.169)
  yllA (BSU15120): Hypothetical membrane spanning protein
Operon glpT-glpQ
  Site: AAGAAAGCGCTATCAT at -159 (score 4.9)
  glpT (BSU02140): MFS family major facilitator transporter, glycerol-3-phosphate:cation symporter
  glpQ (BSU02130): Glycerophosphoryl diester phosphodiesterase, periplasmic (EC 3.1.4.46)
Operon odhA-odhB
  Site: TTGGAAGCGTTTTTAT at -101 (score 4.7)
  odhA (BSU19370): 2-oxoglutarate dehydrogenase E1 component (EC 1.2.4.2)
  odhB (BSU19360): 2-oxoglutarate dehydrogenase E2 component
Operon galT
  Site: ATGGAAGCGGATACAG at 213 (score 4.4)
  galT (BSU38190): Galactose-1-phosphate uridylyltransferase (EC 2.7.7.10)
Operon drm-punA
  Site: ATGAAAACGGTTTATA at -77 (score 4.7)
  drm (BSU23500): Phosphopentomutase (EC 5.4.2.7)
  punA (BSU23490): Purine nucleoside phosphorylase (EC 2.4.2.1)
Operon araA-araB-araD-araL-araM-araN-araP-araQ-abfA
  Site: TTGAAAGCGTTTTATT at -38 (score 5)
  araA (BSU28800): L-arabinose isomerase (EC 5.3.1.4)
  araB (BSU28790): Ribulokinase (EC 2.7.1.16)
  araD (BSU28780): L-ribulose-5-phosphate 4-epimerase (EC 5.1.3.4)
  araL (BSU28770): Arabinose operon protein AraL
  araM (BSU28760): Glycerol dehydrogenase (EC 1.1.1.6)
  araN (BSU28750): Alpha-arabinosides ABC transport system, substrate-binding protein
  araP (BSU28740): Alpha-arabinosides ABC transport system, permease protein 1
  araQ (BSU28730): Alpha-arabinosides ABC transport system, permease protein 2
  abfA (BSU28720): Alpha-N-arabinofuranosidase (EC 3.2.1.55)
Operon msmR-msmE-msmF-msmG-melA
  Site: TTGTAACCGCTTACTT at -86 (score 4.8)
  msmR (BSU30260): Transcriptional regulator of alpha-galactoside utilization, LacI family
  msmE (BSU30270): Multiple sugar ABC transporter, substrate-binding protein
  msmF (BSU30280): Multiple sugar ABC transporter, membrane-spanning permease protein MsmF
  msmG (BSU30290): Multiple sugar ABC transporter, membrane-spanning permease protein MsmG
  melA (BSU30300): Alpha-galactosidase (EC 3.2.1.22)
Operon citZ-icd-mdh
  Site: ATGTAAGCATTTTCTT at -114 (score 4.6)
  citZ (BSU29140): Citrate synthase (si) (EC 2.3.3.1)
  icd (BSU29130): Isocitrate dehydrogenase [NADP] (EC 1.1.1.42)
  mdh (BSU29120): Malate dehydrogenase (EC 1.1.1.37)
Operon pmi
  Site: TAGGAAGCGTTTTCTT at -147 (score 4.5)
  pmi (BSU35790): Mannose-6-phosphate isomerase (EC 5.3.1.8)
Operon licC2
  Site: TTGTAAGCGTTTTCAA at -79 (score 5.4)
  licC2 (BSU38390): PTS system, lichenan-specific IIC component (EC 2.7.1.69)
